EC 2.4.1.49: cellodextrin phosphorylase (BRENDA) (part 2 of 2)

Zhong, C.; Luley-Goedl, C.; Nidetzky, B. Product solubility control in cellooligosaccharide production by coupled cellobiose and cellodextrin phosphorylase (2019), Biotechnol. Bioeng., 116, 2146-2155 .
Organisms: Thermoclostridium stercorarium
Protein: cepB (P77846)
Application: synthesis (biocatalytic production of cellodextrins with a degree of polymerization. Kinetic and thermodynamic restrictions upon alpha-Glc1-P utilization (200 mM; 45°C, pH 7.0) are effectively overcome by in situ removal of the phosphate released via precipitation with Mg2+. The product's degree of polymerization is controlled by the molar ratio of glucose/alpha-Glc1-P used in the reaction. In optimized conversion, 36 g/l soluble cellodextrins are obtained. By keeping the glucose concentration low, the reaction is shifted completely towards insoluble product formation)
Names used: CepB

Liu, N.; Fosses, A.; Kampik, C.; Parsiegla, G.; Denis, Y.; Vita, N.; Fierobe, H.P.; Perret, S. In vitro and in vivo exploration of the cellobiose and cellodextrin phosphorylases panel in Ruminiclostridium cellulolyticum implication for cellulose catabolism (2019), Biotechnol. Biofuels, 12, 208 .
Organisms: Ruminiclostridium cellulolyticum, Ruminiclostridium cellulolyticum DSM 5812
Protein: Ccel_3412 (B8I1R5), Ccel_1439 (B8I1W7), Ccel_2354 (B8I5F2) (Ccel_3412 (B8I1R5): isoform CbpB; Ccel_1439 (B8I1W7): isoform CbpA; Ccel_2354 (B8I5F2): isoform CbpB) [Ruminiclostridium cellulolyticum, Ruminiclostridium cellulolyticum DSM 5812]
Substrates and products: cellopentaose + phosphate -> cellotetraose + alpha-D-glucose 1-phosphate [Ruminiclostridium cellulolyticum, Ruminiclostridium cellulolyticum DSM 5812]; cellopentaose + phosphate -> cellotetraose + alpha-D-glucose 1-phosphate (poor substrate) [Ruminiclostridium cellulolyticum, Ruminiclostridium cellulolyticum DSM 5812]; cellotetraose + phosphate -> cellotriose + alpha-D-glucose 1-phosphate [Ruminiclostridium cellulolyticum, Ruminiclostridium cellulolyticum DSM 5812]; cellotetraose + phosphate -> cellotriose + alpha-D-glucose 1-phosphate (poor substrate) [Ruminiclostridium cellulolyticum, Ruminiclostridium cellulolyticum DSM 5812]; cellotriose + phosphate -> cellobiose + alpha-D-glucose 1-phosphate [Ruminiclostridium cellulolyticum, Ruminiclostridium cellulolyticum DSM 5812]; cellotriose + phosphate -> cellobiose + alpha-D-glucose 1-phosphate (poor substrate) [Ruminiclostridium cellulolyticum, Ruminiclostridium cellulolyticum DSM 5812]
KM: 4.7 mM for cellotetraose (pH 7, 37°C) [Ruminiclostridium cellulolyticum]; 5.4 mM for cellotriose (pH 7, 37°C) [Ruminiclostridium cellulolyticum]; 5.6 mM for cellopentaose (pH 7, 37°C) [Ruminiclostridium cellulolyticum]; 11.9 mM for cellotetraose (pH 7, 37°C) [Ruminiclostridium cellulolyticum]
kcat: 1 s-1 for cellotetraose (pH 7, 37°C) [Ruminiclostridium cellulolyticum]; 39 s-1 for cellotetraose (pH 7, 37°C) [Ruminiclostridium cellulolyticum]; 47.8 s-1 for cellopentaose (pH 7, 37°C) [Ruminiclostridium cellulolyticum]; 127.5 s-1 for cellotriose (pH 7, 37°C) [Ruminiclostridium cellulolyticum]
kcat/KM: 0.21 mM-1 s-1 for cellotetraose (pH 7, 37°C) [Ruminiclostridium cellulolyticum]; 3.29 mM-1 s-1 for cellotetraose (pH 7, 37°C) [Ruminiclostridium cellulolyticum]; 8.59 mM-1 s-1 for cellopentaose (pH 7, 37°C) [Ruminiclostridium cellulolyticum]; 23.5 mM-1 s-1 for cellotriose (pH 7, 37°C) [Ruminiclostridium cellulolyticum]
Expression: only the expression of the gene encoding the cellobiose phosphorylase and the cellodextrin phosphorlyase isoform CdpA is induced during cellulose growth [Ruminiclostridium cellulolyticum]
Subunits: x * 90500, SDS-PAGE and calculated from sequence [Ruminiclostridium cellulolyticum]; x * 91000, SDS-PAGE and calculated from sequence [Ruminiclostridium cellulolyticum]
Crystal structure: molecular modeling of structure [Ruminiclostridium cellulolyticum]
Cloning: expression in Escherichia coli [Ruminiclostridium cellulolyticum]
Names used: CbpA [Ruminiclostridium cellulolyticum]; Ccel_1439 [Ruminiclostridium cellulolyticum]; Ccel_2354 [Ruminiclostridium cellulolyticum]; Ccel_3412 [Ruminiclostridium cellulolyticum]

BRENDA reference 756255
Organisms: Acetivibrio thermocellus
Protein: O24780
Application: synthesis (to increase the reaction rate of cellodextrin phosphorolysis, synthetic enzyme complexes containing CDP and phosphoglucomutase are constructed to convert G1P to glucose 6-phosphate rapidly. The CDP-phosphoglucomutase enzyme complex with the highest enhancement of initial reaction rate is integrated into an in vitro synthetic enzymatic biosystem for generating bioelectricity from cellodextrin, exhibiting a much higher current density (3.35fold) and power density (2.14fold) than its counterpart biosystem containing free CDP and phosphoglucomutase mixture)

O'Neill, E.C.; Pergolizzi, G.; Stevenson, C.E.M.; Lawson, D.M.; Nepogodiev, S.A.; Field, R.A. Cellodextrin phosphorylase from Ruminiclostridium thermocellum X-ray crystal structure and substrate specificity analysis (2017), Carbohydr. Res., 451, 118-132 .
Organisms: Acetivibrio thermocellus, Acetivibrio thermocellus YM4
Protein: cdp (Q93HT8) [Acetivibrio thermocellus, Acetivibrio thermocellus YM4]
Natural substrates and products: [(1->4)-beta-D-glucosyl]n + phosphate <=> [(1->4)-beta-D-glucosyl]n-1 + alpha-D-glucose 1-phosphate [Acetivibrio thermocellus, Acetivibrio thermocellus YM4]; [(1->4)-beta-D-glucosyl]n-1 + alpha-D-glucose 1-phosphate <=> [(1->4)-beta-D-glucosyl]n + phosphate [Acetivibrio thermocellus, Acetivibrio thermocellus YM4]
Substrates and products: 8-aminopyrene-1,3,6-trisulfonic acid-labelled cellobiose + alpha-D-glucose 1-phosphate -> ? (weak acceptor) [Acetivibrio thermocellus, Acetivibrio thermocellus YM4]; 8-aminopyrene-1,3,6-trisulfonic acid-labelled cellohexaose + alpha-D-glucose 1-phosphate -> ? (good acceptor) [Acetivibrio thermocellus, Acetivibrio thermocellus YM4]; 8-aminopyrene-1,3,6-trisulfonic acid-labelled cellotriose + alpha-D-glucose 1-phosphate -> ? (good acceptor, the enzyme is able to extend 8-aminopyrene-1,3,6-trisulfonic acid-labelled cellotriose to oligomers up to DP 16) [Acetivibrio thermocellus]; no activity with D-glucose or [(1->4)-beta-D-mannosyl]3 [Acetivibrio thermocellus, Acetivibrio thermocellus YM4]; phenyl beta-D-glucopyranoside + alpha-D-glucose 1-phosphate <=> ? [Acetivibrio thermocellus]; [(1->4)-beta-D-glucosyl]2 + alpha-D-glucose 1-phosphate <=> [(1->4)-beta-D-glucosyl]3 + phosphate [Acetivibrio thermocellus]; [(1->4)-beta-D-glucosyl]3 + alpha-D-glucose 1-phosphate <=> [(1->4)-beta-D-glucosyl]4 + phosphate [Acetivibrio thermocellus]; [(1->4)-beta-D-glucosyl]4 + alpha-D-glucose 1-phosphate <=> [(1->4)-beta-D-glucosyl]5 + phosphate [Acetivibrio thermocellus]; [(1->4)-beta-D-glucosyl]5 + alpha-D-glucose 1-phosphate <=> [(1->4)-beta-D-glucosyl]6 + phosphate [Acetivibrio thermocellus]; [(1->4)-beta-D-glucosyl]6 + alpha-D-glucose 1-phosphate <=> [(1->4)-beta-D-glucosyl]7 + phosphate [Acetivibrio thermocellus]; [(1->4)-beta-D-xylosyl]3 + alpha-D-glucose 1-phosphate <=> [(1->4)-beta-D-xylosyl]4 + phosphate [Acetivibrio thermocellus]
Inhibitors (-): (1->4)-beta-GlcN(Glc)2 [Acetivibrio thermocellus]
KM: 0.36 mM for [(1->4)-beta-D-glucosyl]5 (apparent value, at pH 7.5 and 21°C) [Acetivibrio thermocellus]; 0.54 mM for [(1->4)-beta-D-glucosyl]4 (apparent value, at pH 7.5 and 21°C) [Acetivibrio thermocellus]; 0.68 mM for [(1->4)-beta-D-glucosyl]3 (apparent value, at pH 7.5 and 21°C) [Acetivibrio thermocellus]; 1.9 mM for [(1->4)-beta-D-glucosyl]6 (apparent value, at pH 7.5 and 21°C) [Acetivibrio thermocellus]; 2.6 mM for [(1->4)-beta-D-glucosyl]2 (apparent value, at pH 7.5 and 21°C) [Acetivibrio thermocellus]; 24 mM for phenyl beta-D-glucopyranoside (apparent value, at pH 7.5 and 21°C) [Acetivibrio thermocellus]
kcat: 1.9 s-1 for [(1->4)-beta-D-glucosyl]5 (apparent value, at pH 7.5 and 21°C) [Acetivibrio thermocellus]; 5 s-1 for [(1->4)-beta-D-glucosyl]4 (apparent value, at pH 7.5 and 21°C) [Acetivibrio thermocellus]; 7.6 s-1 for [(1->4)-beta-D-glucosyl]6 (apparent value, at pH 7.5 and 21°C) [Acetivibrio thermocellus]; 9.5 s-1 for [(1->4)-beta-D-glucosyl]3 (apparent value, at pH 7.5 and 21°C) [Acetivibrio thermocellus]; 15 s-1 for phenyl beta-D-glucopyranoside (apparent value, at pH 7.5 and 21°C) [Acetivibrio thermocellus]; 17 s-1 for [(1->4)-beta-D-glucosyl]2 (apparent value, at pH 7.5 and 21°C) [Acetivibrio thermocellus]
kcat/KM: 0.63 mM-1 s-1 for phenyl beta-D-glucopyranoside (apparent value, at pH 7.5 and 21°C) [Acetivibrio thermocellus]; 4 mM-1 s-1 for [(1->4)-beta-D-glucosyl]6 (apparent value, at pH 7.5 and 21°C) [Acetivibrio thermocellus]; 6.5 mM-1 s-1 for [(1->4)-beta-D-glucosyl]2 (apparent value, at pH 7.5 and 21°C) [Acetivibrio thermocellus]; 9.3 mM-1 s-1 for [(1->4)-beta-D-glucosyl]4 (apparent value, at pH 7.5 and 21°C) [Acetivibrio thermocellus]; 12 mM-1 s-1 for [(1->4)-beta-D-glucosyl]5 (apparent value, at pH 7.5 and 21°C) [Acetivibrio thermocellus]; 14 mM-1 s-1 for [(1->4)-beta-D-glucosyl]3 (apparent value, at pH 7.5 and 21°C) [Acetivibrio thermocellus]
Subunits: x * 114364, calculated from amino acid sequence [Acetivibrio thermocellus]
Crystal structure: native enzyme, selenomethionine-labelled enzyme, or enzyme in complex with cellohexaose and phosphate, hanging drop vapor diffusion method, using 20% (w/v) PEG 3350, 300 mM KCl, 100 mM HEPES pH 7.5 [Acetivibrio thermocellus]
Cloning: expressed in Escherichia coli BL21(DE3) cells [Acetivibrio thermocellus]
Purification: Ni-NTA column chromatography, and Superdex S75 gel filtration [Acetivibrio thermocellus]
Names used: CDP [Acetivibrio thermocellus]

Wu, Y.; Mao, G.; Fan, H.; Song, A.; Zhang, Y.P.; Chen, H. Biochemical properties of GH94 cellodextrin phosphorylase THA_1941 from a thermophilic eubacterium Thermosipho africanus TCF52B with cellobiose phosphorylase activity (2017), Sci. Rep., 7, 4849 .
Organisms: Thermosipho africanus, Thermosipho africanus TCF52B
Protein: THA_1941 (B7IED6) [Thermosipho africanus, Thermosipho africanus TCF52B]
Substrates and products: alpha-D-glucose 1-phosphate + alpha-D-glucose -> phosphate + cellobiose [Thermosipho africanus]; alpha-D-glucose 1-phosphate + alpha-D-xylose -> phosphate + alpha-D-Glc-(1->4)-alpha-D-Xyl [Thermosipho africanus]; alpha-D-glucose 1-phosphate + cellobiose <=> phosphate + cellotriose [Thermosipho africanus, Thermosipho africanus TCF52B]; alpha-D-glucose 1-phosphate + cellopentaose <=> phosphate + cellohexaose [Thermosipho africanus]; alpha-D-glucose 1-phosphate + cellotetraose <=> phosphate + cellopentaose [Thermosipho africanus, Thermosipho africanus TCF52B]; alpha-D-glucose 1-phosphate + cellotriose <=> phosphate + cellotetraose [Thermosipho africanus, Thermosipho africanus TCF52B]; beta-D-Xyl-(1->4)-beta-D-Glc-(1->4)-D-Glc + alpha-D-xylose 1-phosphate -> beta-D-Xyl-(1->4)-beta-D-Xyl-(1->4)-beta-D-Glc-(1->4)-D-Glc + phosphate [Thermosipho africanus]; cellobiose + phosphate -> alpha-D-glucose 1-phosphate + D-glucose [Thermosipho africanus, Thermosipho africanus TCF52B]; cellopentaose + phosphate -> alpha-D-glucose 1-phosphate + cellotetraose [Thermosipho africanus]; cellotetraose + phosphate -> alpha-D-glucose 1-phosphate + cellotriose [Thermosipho africanus]; cellotriose + phosphate -> alpha-D-glucose 1-phosphate + cellobiose [Thermosipho africanus]; enzyme can use cellobiose and long-chain cellodextrins with a degree of polymerization of greater than two as a glucose acceptor. Cellotetraose and cellopentaose are the best substrates for the phosphorolytic and reverse synthetic reactions, respectively. It prefes cellobiose and cellodextrins to glucose in the synthetic direction [Thermosipho africanus, Thermosipho africanus TCF52B]
KM: 0.06 mM for cellopentaose (phosphoroyltic reaction, pH 7.5, 60°C) [Thermosipho africanus]; 0.062 mM for cellotetraose (phosphoroyltic reaction, pH 7.5, 60°C) [Thermosipho africanus]; 0.094 mM for cellotriose (phosphoroyltic reaction, pH 7.5, 60°C) [Thermosipho africanus]; 0.12 mM for cellobiose (phosphoroyltic reaction, pH 7.5, 60°C) [Thermosipho africanus]; 1.57 mM for alpha-D-glucose 1-phosphate (synthetic reaction, pH 7.5, 60°C) [Thermosipho africanus]; 2.59 mM for cellopentaose (synthetic reaction, pH 7.5, 60°C) [Thermosipho africanus]; 3.7 mM for cellotetraose (synthetic reaction, pH 7.5, 60°C) [Thermosipho africanus]; 4.05 mM for cellotriose (synthetic reaction, pH 7.5, 60°C) [Thermosipho africanus]; 7.39 mM for cellobiose (synthetic reaction, pH 7.5, 60°C) [Thermosipho africanus]; 14.3 mM for alpha-D-glucose (synthetic reaction, pH 7.5, 60°C) [Thermosipho africanus]; 25.7 mM for alpha-D-xylose (synthetic reaction, pH 7.5, 60°C) [Thermosipho africanus]
kcat: 0.23 s-1 for cellobiose (phosphoroyltic reaction, pH 7.5, 60°C) [Thermosipho africanus]; 0.28 s-1 for cellotriose (phosphoroyltic reaction, pH 7.5, 60°C) [Thermosipho africanus]; 0.34 s-1 for cellopentaose (phosphoroyltic reaction, pH 7.5, 60°C) [Thermosipho africanus]; 0.49 s-1 for cellotetraose (phosphoroyltic reaction, pH 7.5, 60°C) [Thermosipho africanus]; 1.37 s-1 for alpha-D-xylose (synthetic reaction, pH 7.5, 60°C) [Thermosipho africanus]; 7.61 s-1 for alpha-D-glucose 1-phosphate (synthetic reaction, pH 7.5, 60°C) [Thermosipho africanus]; 30.3 s-1 for alpha-D-glucose (synthetic reaction, pH 7.5, 60°C) [Thermosipho africanus]; 361 s-1 for cellobiose (synthetic reaction, pH 7.5, 60°C) [Thermosipho africanus]; 527 s-1 for cellopentaose (synthetic reaction, pH 7.5, 60°C) [Thermosipho africanus]; 603 s-1 for cellotriose (synthetic reaction, pH 7.5, 60°C) [Thermosipho africanus]; 612 s-1 for cellotetraose (synthetic reaction, pH 7.5, 60°C) [Thermosipho africanus]
kcat/KM: 0.05 mM-1 s-1 for alpha-D-xylose (synthetic reaction, pH 7.5, 60°C) [Thermosipho africanus]; 1.92 mM-1 s-1 for cellobiose (phosphoroyltic reaction, pH 7.5, 60°C) [Thermosipho africanus]; 2.12 mM-1 s-1 for alpha-D-glucose (synthetic reaction, pH 7.5, 60°C) [Thermosipho africanus]; 2.98 mM-1 s-1 for cellotriose (phosphoroyltic reaction, pH 7.5, 60°C) [Thermosipho africanus]; 4.85 mM-1 s-1 for alpha-D-glucose 1-phosphate (synthetic reaction, pH 7.5, 60°C) [Thermosipho africanus]; 5.67 mM-1 s-1 for cellopentaose (phosphoroyltic reaction, pH 7.5, 60°C) [Thermosipho africanus]; 7.91 mM-1 s-1 for cellotetraose (phosphoroyltic reaction, pH 7.5, 60°C) [Thermosipho africanus]; 48.87 mM-1 s-1 for cellobiose (synthetic reaction, pH 7.5, 60°C) [Thermosipho africanus]; 148.9 mM-1 s-1 for cellotriose (synthetic reaction, pH 7.5, 60°C) [Thermosipho africanus]; 165.5 mM-1 s-1 for cellotetraose (synthetic reaction, pH 7.5, 60°C) [Thermosipho africanus]; 203.5 mM-1 s-1 for cellopentaose (synthetic reaction, pH 7.5, 60°C) [Thermosipho africanus]
Subunits: x * 120000, SDS-PAGE [Thermosipho africanus]
pH optimum: 7.5 [Thermosipho africanus]
Temperature optimum: 75 °C [Thermosipho africanus]
Thermal stability: 75 °C (30 min, 80% residual activity) [Thermosipho africanus]
Cloning: expression in Escherichia coli [Thermosipho africanus]
Names used: THA_1941 [Thermosipho africanus]

Pylkkaenen, R.; Mohammadi, P.; Arola, S.; de Ruijter, J.C.; Sunagawa, N.; Igarashi, K.; Penttilae, M. In vitro synthesis and self-assembly of cellulose II nanofibrils catalyzed by the reverse reaction of Clostridium thermocellum cellodextrin phosphorylase (2020), Biomacromolecules, 21, 4355-4364.
Organisms: Acetivibrio thermocellus, Acetivibrio thermocellus AD2
Protein: A0AB36TD06 (Clostridium thermocellum AD2) [Acetivibrio thermocellus, Acetivibrio thermocellus AD2]
Natural substrates and products: [(1->4)-beta-D-glucosyl]n + phosphate <=> [(1->4)-beta-D-glucosyl]n-1 + alpha-D-glucose 1-phosphate [Acetivibrio thermocellus, Acetivibrio thermocellus AD2]
Substrates and products: cellobiose + alpha-D-glucose 1-phosphate <=> cellotriose + phosphate [Acetivibrio thermocellus, Acetivibrio thermocellus AD2]; D-glucose + alpha-D-glucose 1-phosphate <=> cellobiose + phosphate [Acetivibrio thermocellus, Acetivibrio thermocellus AD2]; the enzymatic cellulose synthesis can be catalyzed by the reverse reaction of Clostridium thermocellum cellodextrin phosphorylase in vitro. Cellulose II nanofibril networks can be produced in all conditions tested, using varying concentrations of the glycosyl acceptors D-glucose or D-cellobiose. Shorter cellulose chains assemble into flat ribbon-like fibrils with greater diameter, while longer chains assemble into cylindrical fibrils with smaller diameter. Method evaluation, detailed overview. Product analysis using high-performance anion-exchange chromatography with pulsed amperometric detection, analysis of the cellulose morphology and crystallinity [Acetivibrio thermocellus, Acetivibrio thermocellus AD2]
pH optimum: 7 (assay at) [Acetivibrio thermocellus]
Temperature optimum: 37 °C (assay at) [Acetivibrio thermocellus]
Cloning: orf M972_11561, cloning of codon-optimized gene, recombinant expression of FLAG3-His6-tagged enzyme under transcriptional control of yeast 3-phosphoglycerate kinase gene (PGK1) promoter (pYTK-011) and yeast enolase (ENO1) terminator (pYTK-061) in Saccharomyces cerevisiae strain InvSc1 [Acetivibrio thermocellus]
Purification: recombinant FLAG3-His6-tagged from Saccharomyces cerevisiae strain InvSc1 by affinity chromatography and ultrafiltration [Acetivibrio thermocellus]
Application: synthesis (enzymatical synthesis of cellulose from precursor molecules in vitro can be catalyzed by the reverse reaction of Clostridium thermocellum cellodextrin phosphorylase in vitro. This approach is appealing for producing tailor-made cellulosic particles and materials because it enables optimization of the reaction conditions for cellulose synthesis in order to generate particles with a desired morphology in their pure form) [Acetivibrio thermocellus]
Names used: CDP [Acetivibrio thermocellus]; cellobiose phosphorylase (UniProt) [Acetivibrio thermocellus]; Ct CDP [Acetivibrio thermocellus]

Pylkkaenen, R.; Maaheimo, H.; Liljestroem, V.; Mohammadi, P.; Penttilae, M. Glycoside phosphorylase catalyzed cellulose and beta-1,3-glucan synthesis using chromophoric glycosyl acceptors (2024), Biomacromolecules, 25, 5048-5057.
Organisms: Acetivibrio thermocellus
Protein: O24780
Natural substrates and products: [(1->4)-beta-D-glucosyl]n + phosphate <=> [(1->4)-beta-D-glucosyl]n-1 + alpha-D-glucose 1-phosphate
Substrates and products: cellulose synthesis using 2-nitrophenyl beta-D-glucopyranoside, 4-nitrophenyl beta-D-glucopyranoside, and 2-methoxy-4-(2-nitrovinyl)phenyl beta-D-glucopyranoside with Clostridium thermocellum cellodextrin phosphorylase as catalyst. Activity of the enzyme with all assayed chromophoric acceptors (Glc, Glc-2NP, Glc-4NP, or Glc-MNP). Analysis of molar mass distributions and various structural parameters, such as morphology, fibril diameter, lamellar thickness, and crystal form of the produced crystalline cellulose products by e.g. MALDI-ToF-MS and NMR spectrometry. Phosphate release is measured using the malachite green phosphate assay. Glc is a poor acceptor for CtCDP
Variants: putative N-glycosylation sites of the enzyme are eliminated by replacing Ser and Thr residues from the consensus sequence Asn-X-Ser/Thr with Ala
pH optimum: 7 (assay at)
Temperature optimum: 50 °C (assay at)
Cloning: gene cdp, recombinant expression of His6-tagged modified enzyme in Saccharomyces cerevisiae strain InvSc1 from an expression vector under the regulation of the constitutive ENO1 promoter and ENO1 terminator
Purification: recombinant His6-tagged modified enzyme from Saccharomyces cerevisiae strain InvSc1 by nickel affinity chromatography and ultrafiltration
Names used: CDP

Konishi, T.; Sasaki, A.; Kusumi, R.; Wada, M.; Kobayashi, K. Cellulose oligomer synthesis primer effects on structural characteristics in the cellodextrin phosphorylase-catalyzed reverse reaction (2025), Carbohydr. Polym. Technol. Appl., 9, 100731.
Organisms: Acetivibrio thermocellus, Acetivibrio thermocellus YM4
Protein: cdp (Q93HT8) (Ruminiclostridium thermocellum) [Acetivibrio thermocellus, Acetivibrio thermocellus YM4]
Natural substrates and products: [(1->4)-beta-D-glucosyl]n + phosphate <=> [(1->4)-beta-D-glucosyl]n-1 + alpha-D-glucose 1-phosphate [Acetivibrio thermocellus, Acetivibrio thermocellus YM4]
Substrates and products: cellobiose + alpha-D-glucose 1-phosphate <=> cellotriose + phosphate [Acetivibrio thermocellus, Acetivibrio thermocellus YM4]; celloheptaose + alpha-D-glucose 1-phosphate <=> cellooctaose + phosphate [Acetivibrio thermocellus]; cellohexaose + alpha-D-glucose 1-phosphate <=> celloheptaose + phosphate [Acetivibrio thermocellus]; cellononaose + alpha-D-glucose 1-phosphate <=> cellodecaose + phosphate [Acetivibrio thermocellus]; cellooctaose + alpha-D-glucose 1-phosphate <=> cellononaose + phosphate [Acetivibrio thermocellus]; cellopentaose + alpha-D-glucose 1-phosphate <=> cellohexaose + phosphate [Acetivibrio thermocellus]; cellotetraose + alpha-D-glucose 1-phosphate <=> cellopentaose + phosphate [Acetivibrio thermocellus, Acetivibrio thermocellus YM4]; cellotriose + alpha-D-glucose 1-phosphate <=> cellotetraose + phosphate [Acetivibrio thermocellus, Acetivibrio thermocellus YM4]; D-glucose + alpha-D-glucose 1-phosphate <=> cellobiose + phosphate [Acetivibrio thermocellus, Acetivibrio thermocellus YM4]; the enzyme reaction is reversible, thus the enzyme can also catalyze cellulose oligomer synthesis, primer effects on structural characteristics in the cellodextrin phosphorylase-catalyzed reverse reaction, NMR spectrometric, X-ray scattering (SAXS and WAXD), and MALDI-TOF MS analysis of cellulose products revealing number-averaged degree of polymerization (DPn) and yield of cellulose oligomers as well as CDP activity with different primers, overview [Acetivibrio thermocellus]
Specific activity: CDP activity with C1 to C9 primers, overview [Acetivibrio thermocellus]
pH optimum: 7.6 (assay at) [Acetivibrio thermocellus]
Temperature optimum: 40 °C (assay at) [Acetivibrio thermocellus]
Cloning: gene cdp-ym4, recombinant expression of His6-tagged wild-type and mutant enzymes in Escherichia coli strain BL21(DE3) [Acetivibrio thermocellus]
Purification: recombinant His6-tagged wild-type and mutant enzymes from Escherichia coli strain BL21(DE3) by cobalt affinity chromatography, dialysis, and anion exchange chromatography [Acetivibrio thermocellus]
Names used: CDP [Acetivibrio thermocellus]; cdp-ym4 [Acetivibrio thermocellus]

Gabrielli, V.; Munoz-Garcia, J.C.; Pergolizzi, G.; de Andrade, P.; Khimyak, Y.Z.; Field, R.A.; Angulo, J. Molecular recognition of natural and non-natural substrates by cellodextrin phosphorylase from Ruminiclostridium thermocellum investigated by NMR spectroscopy (2021), Chemistry, 27, 15688-15698.
Organisms: Acetivibrio thermocellus, Acetivibrio thermocellus AD2
Protein: A0AB36TD06 (Clostridium thermocellum AD2) [Acetivibrio thermocellus, Acetivibrio thermocellus AD2]
Natural substrates and products: cellobiose + alpha-D-glucose 1-phosphate <=> cellotriose + phosphate [Acetivibrio thermocellus, Acetivibrio thermocellus AD2]; cellotriose + alpha-D-glucose 1-phosphate <=> cellotetraose + phosphate [Acetivibrio thermocellus, Acetivibrio thermocellus AD2]; [(1->4)-beta-D-glucosyl]n + phosphate <=> [(1->4)-beta-D-glucosyl]n-1 + alpha-D-glucose 1-phosphate [Acetivibrio thermocellus, Acetivibrio thermocellus AD2]
Substrates and products: D-glucose + 6-fluoro-alpha-D-glucose 1-phosphate <=> ? + phosphate [Acetivibrio thermocellus, Acetivibrio thermocellus AD2]; D-glucose + alpha-D-glucose 1-phosphate <=> cellobiose + phosphate [Acetivibrio thermocellus, Acetivibrio thermocellus AD2]; D-laminaribiose + alpha-D-glucose 1-phosphate <=> D-lamminaritriose + phosphate [Acetivibrio thermocellus]; cellodextrin phosphorylase (CDP) from Ruminiclostridium thermocellum is able to yield cellulose oligomers from short cellodextrins and alpha-D-glucose 1-phosphate (Glc-1-P) as substrates. Cellodextrin phosphorylase shows broad substrate specificity with natural and non-natural substrates allowing the generation of highly diverse cellulose-based structures to produce novel materials, structural basis of the broad binding specificity and molecular recognition of donor and acceptor-like molecules, overview. NMR spectroscopy analysis of substrates and products. The molecular recognition of CDP acceptor regioisomers with a 'D-glucose-beta-(1-X)-D-glucose' sequence, CDP shows a preferential recognition for the alpha-anomer of those disaccharides with a beta-(1-3) inter-glycosidic regiochemistry (D-laminaribiose), whereas this preference shifts toward the beta-anomer when the inter-glycosidic regiochemistry is beta-(1-4) (D-cellobiose) [Acetivibrio thermocellus]
Function: evolution (cellodextrin phosphorylase (CDP) belongs to the GH94 glycosyl hydrolase family) [Acetivibrio thermocellus]; major role of the hydroxymethyl group at C5 of alpha-D-glucose 1-phosphate for binding to enzyme CDP. In the docking model, Glc-1-P is accommodated in a position compatible with the expected nucleophilic attack, with the phosphate group located in a lobe adjacent to the -1 subsite of the active site as in the crystal structure of cellotetraose-bound CDP. Substrate binding structures of natural and artificial substrates, detailed overview. The molecular recognition of CDP acceptor regioisomers with a 'D-glucose-beta-(1-X)-D-glucose' sequence, CDP shows a preferential recognition for the alpha-anomer of those disaccharides with a beta-(1-3) inter-glycosidic regiochemistry (D-laminaribiose), whereas this preference shifts toward the beta-anomer when the inter-glycosidic regiochemistry is beta-(1-4) (D-cellobiose) [Acetivibrio thermocellus]
pH optimum: 7.4 (assay at) [Acetivibrio thermocellus]
Crystal structure: the three-dimensional structure of CDP is elucidated by X-ray crystallography, in its apo form and bound to tetrasaccharide cellotetraose (PDB ID 5NZ7 apo structure, PDB ID 5NZ8 ligand-bound structure). Structure-function analysis, overview [Acetivibrio thermocellus]
Application: synthesis (the enzyme cellodextrin phosphorylase (CDP) from Ruminiclostridium thermocellum can be utilied for cellulose oligomers production from short cellodextrins and other acceptor substrates with alpha-D-glucose 1-phosphate (Glc-1-P), overview) [Acetivibrio thermocellus]
Names used: CDP [Acetivibrio thermocellus]

Kuga, T.; Sunagawa, N.; Igarashi, K. Effect of free cysteine residues to serine mutation on cellodextrin phosphorylase (2024), J. Appl. Glycosci. (1999), 71, 37-46.
Organisms: Acetivibrio thermocellus, Acetivibrio thermocellus YM4
Protein: cdp (Q93HT8) (Ruminiclostridium thermocellum, strain YM4 is an anaerobic bacterium originally found in volcanic soil at Izu peninsula, Japan) [Acetivibrio thermocellus, Acetivibrio thermocellus YM4]
Natural substrates and products: [(1->4)-beta-D-glucosyl]n + phosphate <=> [(1->4)-beta-D-glucosyl]n-1 + alpha-D-glucose 1-phosphate [Acetivibrio thermocellus, Acetivibrio thermocellus YM4]
Substrates and products: cellobiose + alpha-D-glucose 1-phosphate <=> cellotriose + phosphate [Acetivibrio thermocellus, Acetivibrio thermocellus YM4]; cellotriose + alpha-D-glucose 1-phosphate <=> cellotetraose + phosphate [Acetivibrio thermocellus, Acetivibrio thermocellus YM4]
KM: 2.52 mM for cellobiose (recombinant wild-type enzyme CDP, pH 7.5, 37°C) [Acetivibrio thermocellus]; 4.84 mM for cellobiose (recombinant mutant CDP-CS, pH 7.5, 37°C) [Acetivibrio thermocellus]
kcat: 57.4 s-1 for cellobiose (recombinant wild-type enzyme CDP, pH 7.5, 37°C) [Acetivibrio thermocellus]; 63.7 s-1 for cellobiose (recombinant mutant CDP-CS, pH 7.5, 37°C) [Acetivibrio thermocellus]
Function: evolution (cellodextrin phosphorylase (CDP) belongs to the GH94 glycosyl hydrolase family) [Acetivibrio thermocellus]; as the enzymatic phosphorolysis reaction is reversible, CDP is also employed to produce cellulosic materials in vitro [Acetivibrio thermocellus]; physiological function (cellodextrin phosphorylase (CDP) plays a key role in energy-efficient cellulose metabolism of anaerobic bacteria by catalyzing phosphorolysis of cellodextrin to produce cellobiose and glucose 1-phosphate, which can be utilized for glycolysis without consumption of additional ATP) [Acetivibrio thermocellus]
Variants: C64S/C80S/C225S/C229S/C240S/C353S/C372S/C606S/C625S/C872S/C934S (site-directed mutagenesis, enzyme mutant CDP-CS, comprising 11°C->S mutations, has activity comparable to the wild-type enzyme, but shows increased stability to oxidation during long-term storage. The C372S and C625S mutations reduce structural fluctuations in the protein main chain, which may contribute to the increased stability of enzyme mutant CDP-CS to oxidation. The 11 cysteine-to-serine mutations have a negligible effect on the functional activity. Km for cellobiose increases 2fold by the mutation compared to wild-type) [Acetivibrio thermocellus]
pH optimum: 7.5 (assay at) [Acetivibrio thermocellus]
Temperature optimum: 37 °C (assay at) [Acetivibrio thermocellus]
Thermal stability: 68.7-70.6 °C (Tm of enzyme mutant CDP-CS is 68.7°C, while that of wild-type CDP is 70.6°C) [Acetivibrio thermocellus]
Stability: wild-type enzyme CDP loses its activity concomitantly with aggregation [Acetivibrio thermocellus]
Oxidation stability: the enzyme is rapidly inactivated by oxidation. The cysteine residues of CDP, which do not form disulfide bonds, are responsible for the loss of activity. The sulfur-rich growth environment may create a reductive environment inside the cell, and this may account for stability of the free-cysteine-rich enzyme in vivo, in contrast to the in vitro situation [Acetivibrio thermocellus]
Crystal structure: purified wild-type and mutant enzymes, sitting-drop vapor diffusion method, mixing of 0.001 ml of 10 mg/ml protein solution with 0.001 ml of well solution containing 100 mM sodium acetate, pH 4.6, with 8% w/v PEG 4000, and and 5.0% glycerol, streak seeding, 20°C, 3 days. For enzyme mutant complexed with substrates cellobiose and alpha-D-glucose 1-phosphate, 0.001 ml of 10 mM ligand solution is added before cryocooling, X-ray fiffraction structure determination and analysis [Acetivibrio thermocellus]
Cloning: gene cdp-ym4, recombinant expression of His6-tagged wild-type and mutant enzymes in Escherichia coli strain BL21(DE3) [Acetivibrio thermocellus]
Purification: recombinant His6-tagged wild-type and mutant enzymes from Escherichia coli strain BL21(DE3) by cobalt affinity chromatography, dialysis, and anion exchange chromatography [Acetivibrio thermocellus]
Names used: CDP [Acetivibrio thermocellus]; cdp-ym4 [Acetivibrio thermocellus]
kcat/KM Value [1/(mM*s)]: 13.2 (recombinant mutant CDP-CS, pH 7.5, 37°C) [Acetivibrio thermocellus]; 22.8 (recombinant wild-type enzyme CDP, pH 7.5, 37°C) [Acetivibrio thermocellus]